Organism: Pseudomonas aeruginosa PAO1
Source: PAMDB

Proteins
Thiamine-phosphate pyrophosphorylase (thiE, PA3976)

Metabolites
4-methyl-5-(beta-hydroxyethyl)thiazole; ATP; ADP; H+; 4-amino-2-methyl-5-diphosphomethylpyrimidine; 4-methyl-5-(2-phosphonooxyethyl)thiazole; thiamin+phosphate; diphosphate

Pathway: 4-methyl-5(β-hydroxyethyl)thiazole salvage (yeast) (PWY-7353)